MNXR133904: nitronate monooxygenase

Reaction: 2 nitrite + 2 acetone = 2 Propyl-2-nitronate + O2
Not balanced or not checked.
Compounds:
- nitrite (MNXM107; chebi:16301), NO2, charge -1, SMILES O=N[O-]
- acetone (MNXM398; chebi:15347), C3H6O, charge 0, SMILES CC(C)=O
- Propyl-2-nitronate (MNXM168919; sabiorkM:23733)
- O2 (MNXM735438; chebi:15379), O2, charge 0, SMILES O=O
EC numbers: 1.13.12.16 (nitronate monooxygenase)

The same reaction in each source database:
- SABIO-RK 9679: O2 + 2 Propyl-2-nitronate = 2 Acetone + 2 Nitrite
